Possible Homo sapiens genes, matched automatically to the figure's text: MYD88, FADD, TAB2

Caption: The immune-induced signaling pathway of insect antimicrobial peptides (AMPs). The Toll signaling pathway is activated by Gram-positive bacteria and fungi, and the immune deficiency (IMD) signaling pathway is activated by Gram-negative bacteria and fungi. These two signaling pathways act independently and AMP production is induced by transport of a series of necessary proteins into the nucleus.
Paper: Antimicrobial Peptides from Black Soldier Fly (Hermetia illucens) as Potential Antimicrobial Factors Representing an Alternative to Antibiotics in Livestock Farming. Jing Xia, et al. Animals (Basel). 2021 Jul;11(7):1937. PMC8300228, F2
Pathway figure: Antimicrobial Peptides from Black Soldier Fly (Hermetia illucens) as Potential Antimicrobial Factors Representing an Alternative to Antibiotics in Livestock Farming
